Lipopolysaccharide biosynthesis in Maricaulis maris (strain MCS10) (Caulobacter maris)

Class: Bacterial outer membrane biogenesis

Member: 3-deoxy-manno-octulosonate cytidylyltransferase, gene kdsB (Mmar10_0363), UniProt Q0AST1, EC 2.7.7.38
  3-deoxy-alpha-D-manno-oct-2-ulosonate + CTP = CMP-3-deoxy-beta-D-manno-octulosonate + diphosphate [RHEA:23448]
  Location: Cytoplasm
  Function: Activates KDO (a required 8-carbon sugar) for incorporation into bacterial lipopolysaccharide in Gram-negative bacteria.
  Evidence for the pathway: by sequence model
